Complex: THO complex
Species: Homo sapiens
Database: CORUM
Description: The human THO complex associates with spliced mRNA, but not with unspliced pre-mRNA in vitro. Transcription is not required for this recruitment. It was also shown that the human THO complex colocalizes with splicing factors in nuclear speckle domains in vivo. The TREX complex contains the THO transcription elongation complex.
Functions: RNA binding; nuclear speck
Purification: anti tag coimmunoprecipitation
Reference: PMID 15998806

Subunits (5):
- THOC6 (THO complex subunit 6): THO complex subunit 6
- THOC1 (THO complex subunit 1): THO complex subunit 1
- THOC7 (THO complex subunit 7): THO complex subunit 7
- THOC2 (THO complex subunit 2): THO complex subunit 2
- THOC5 (THO complex subunit 5): THO complex subunit 5
